keto-D-fructose 1,6-bisphosphate (Homo sapiens): relations recorded in Recon X
The pairs below are inferred automatically from reactions and complexes. Any citations are for those, not for the pair itself.

keto-D-fructose 1,6-bisphosphate is produced from D-fructose 6-phosphate(2-) [PMID 4276999, 11945275]; UTP(4-) [PMID 4276999, 11945275]; glyceraldehyde 3-phosphate(2-) [PMID 6765112, 12626877]; glycerone phosphate(2-) [PMID 6765112, 12626877].
keto-D-fructose 1,6-bisphosphate is used to produce D-fructose 6-phosphate(2-) [PMID 9678974]; glyceraldehyde 3-phosphate(2-) [PMID 6765112, 12626877]; glycerone phosphate(2-) [PMID 6765112, 12626877].